MNXR107324: reaction in the MetaNetX namespace

Reaction: all-trans-retinal (MNXM1364167) = hn (MNXM162292) + Iodopsin (MNXM734356)
Not balanced or not checked.
Compounds:
- all-trans-retinal (MNXM1364167; chebi:17898), C20H28O, charge 0, SMILES CC1=C(/C=C/C(C)=C/C=C/C(C)=C/C=O)C(C)(C)CCC1
- hn (MNXM162292; keggC:C00205)
- Iodopsin (MNXM734356; keggC:C05917), C20H28*, charge 0, SMILES [*]=C/C=C(C)/C=C\C=C(C)\C=C\C1=C(C)CCCC1(C)C

The same reaction in each source database:
- KEGG R02128: Retinal <=> Iodopsin + hn
